Organism: Homo sapiens
Source: TCDB, family

Members (2):
SERINC3, SERINC5

Category: Lantibiotic Immunity Protein/Serine Connector (LIP/SIP)